Equation: 4-isopropenyl-7-methyloxepan-2-one + H2O = 6-hydroxy-3-isopropenylheptanoate + H(+)
Left side:
- 4-isopropenyl-7-methyloxepan-2-one: CHEBI:50238; formula C10H16O2, charge 0; SMILES C=C(C)C1CCC(C)OC(=O)C1
- H2O [water]: CHEBI:15377; formula H2O, charge 0; SMILES O
Right side:
- 6-hydroxy-3-isopropenylheptanoate: CHEBI:64224; formula C10H17O3, charge -1; SMILES C=C(C)C(CCC(C)O)CC(=O)[O-]
- H(+) [hydron]: CHEBI:15378; formula H, charge 1; SMILES [H+]
Reaction SMILES (left to right): C=C(C)C1CCC(C)OC(=O)C1.[H]O[H]>>C=C(C)C(CCC(C)O)CC(=O)[O-].[H+]
Status: approved, chemically balanced.
General form of 2 reaction(s):
- (4R,7R)-4-isopropenyl-7-methyloxepan-2-one + H2O = (3R,6R)-6-hydroxy-3-isopropenylheptanoate + H(+) (RHEA:32511)
- (4S,7R)-4-isopropenyl-7-methyloxepan-2-one + H2O = (3S,6R)-6-hydroxy-3-isopropenylheptanoate + H(+) (RHEA:32515)

Enzymes curated in Swiss-Prot (1 proteins, 1 organisms):
- Rhodococcus erythropolis (Arthrobacter picolinophilus): mlhB (Q9EX73; experimental; PMID:11157238)

Literature: PMID:11157238

Enzyme classification: EC 3.1.1.83, monoterpene epsilon-lactone hydrolase
Cross-references: MetaCyc RXN-9393
Rhea entry RHEA:32507.
